Level of organisation: Tissue
Organ: brain
Component: process regulation of gene expression (GO:0010468), object hippocampal formation (UBERON:0002421), action abnormal
Upstream events: Thyroxine (T4) in neuronal tissue, Decreased; Thyroxine (T4) in serum, Decreased; Antagonism, Thyroid Receptor
Downstream events: Hippocampal anatomy, Altered; Hippocampal Physiology, Altered
Taxa (evidence): mouse (high), rats (high), human (moderate)
Life stages: During brain development (high)
Sex: Female (high), Male (high)

Name: Hippocampal gene expression, Altered
Key event 756, AOP-Wiki

Part of:
- Upregulation of Thyroid Hormone Catabolism via Activation of Hepatic Nuclear Receptors, and Subsequent Adverse Neurodevelopmental Outcomes in Mammals (AOP 8, as key event)
- Inhibition of Thyroperoxidase and Subsequent Adverse Neurodevelopmental Outcomes in Mammals (AOP 42, as key event)
- Sodium Iodide Symporter (NIS) Inhibition and Subsequent Adverse Neurodevelopmental Outcomes in Mammals (AOP 134, as key event)
- Interference with thyroid serum binding protein transthyretin and subsequent adverse human neurodevelopmental toxicity (AOP 152, as key event)
- Thyroid Receptor Antagonism and Subsequent Adverse Neurodevelopmental Outcomes in Mammals (AOP 300, as key event)
- AhR activation in the liver leading to Subsequent Adverse Neurodevelopmental Outcomes in Mammals (AOP 458, as key event)
- AhR activation in the thyroid leading to Subsequent Adverse Neurodevelopmental Outcomes in Mammals (AOP 459, as key event)

How it works:
Thyroid hormones control genes in the developing brain by classical ligand (T3) activation of thyroid receptors which leads to DNA binding and subsequent transcription and translation (for a review of TH rols in brain development see, Bernal 2015). Gene expression profiles have been published for the developing human and rodent hippocampus (Zhang et al., 2002; Mody et al., 2001). In both humans and rodents, the hippocampus undergoes typical stages of neurodevelopment found in most brain regions, including: cell proliferation, migration, differentiation, synapse formation, and the maturation of synaptic function. In the rodent, peak windows during pre- and post-natal periods have been identified during which major cellular and physiological events occur (see Figure 1). Each window expresses distinct patterns of gene transcription and clusters of genes increase their expression corresponding to the progression of events of hippocampal ontogeny (see Mody et al., 2001). Tables of gene clusters associated with these phases can be found in Supplementary Tables of Mody et al. (2001).
During the very early prenatal period, genes corresponding to general cellular function are prominent (Mody et al., 2001). These are followed in time by genes regulating neuronal differentiation and migration in the mid to late gestational period. From late gestation (gestational day 15) until birth almost all the cells in the CA fields switch from a highly active proliferation state to a postmitotic state, and then undergo differentiation and migration. Expression of proliferative genes involved in cell cycle progression are highly expressed at gestational day 16, then subsequently are silent immediately after birth when genes directing neuronal growth switch on. The pyramidal neurons of the CA fields in the hippocampus proper develop in advance of the granule cells that comprise the principal cells of the dentate gyrus. As such, the genes controlling the distinct phases of neurodevelopment are expressed at different times in these two hippocampal subregions (Altman and Bayer, 1990a; b). In both subregions, however, many phenotypic changes within the hippocampal neuron occur in the period immediately after birth (postnatal day 1 to 7). Almost all neurons show extensive growth and differentiation during the first postnatal week. These cellular changes are marked by rapid cytoskeletal changes, production of cell adhesion molecules, and extracellular matrix formation. The gene families involved in these processes include actins, tubulins, and chaperonin proteins essential for promoting correct protein folding of cytoskeletal components. Cell adhesion and extracellular matrix proteins are also upregulated during this period as these genes are critical for differentiation and synaptogenesis.
During late postnatal hippocampal development (postnatal day 16-30), hippocampal circuits become more active and exhibit increased synaptic plasticity. Many genes upregulated during this phase of development are involved in synaptic function and include genes regulating vesicle associated proteins and calcium-mediated transmitter release, neurotrophins, and neurotransmitter receptors. Efficient energy utilization is essential during this period of increased synaptic activity, events mirrored by an upregulation of enzymes involved in glucose and oxidative metabolism.

How it is measured or detected:
Measurement of genomic profiles in developing brain use methods that are well established and accepted in the published literature. Microarray studies with expression profile analyses have been conducted in cortex and hippocampus of humans (Zhang et al., 2002), non-human primates, and rodent brains of various ages (Mody et al., 2001; Royland et al., 2008; Dong et al., 2015). More commonly, quantitative rtPCR or in situ hybridization have been used to probe individual gene transcripts (Dowling et al., 2000, Morte et al., 2010) or their protein products (Alvarez-Dolado et al., 1994; Gilbert et al., 2007). Recently RNA-Seq technology was applied to T3-treated primary mouse cortical cells and gene targets enriched in astrocytes and neurons to identify TH-responsive genes (Gil-Ibanez et al, 2015).

Taxonomic applicability:
Gene expression in the developing brain in general is analogous across most mammalian species (Kempermann, 2012). Most of the empirical data on gene expression in hippocampus is from rat, mouse and human studies.

References:
Altman J, Bayer SA. Migration and distribution of two populations of hippocampal granule cell precursors during the perinatal and postnatal periods. J Comp Neurol. 1990a Nov 15;301(3):365-81.
Altman J, Bayer SA. Prolonged sojourn of developing pyramidal cells in the intermediate zone of the hippocampus and their settling in the stratum pyramidale. J Comp Neurol. 1990b Nov 15;301(3):343-64.
Alvarez-Dolado M, Ruiz M, Del Rio JA, Alcantara S, Burgaya F, Sheldon M, Nakajima K, Bernal J, Howell BW, Curran T, Soriano E, Munoz A (1999) Thyroid hormone regulates reelin and dab1 expression during brain development. J Neurosci 19:6979-6993.
Bernal J. (2105) Thyroid Hormones in Brain Development and Function. In: De Groot LJ, Chrousos G, Dungan K, Feingold KR, Grossman A, Hershman JM, Koch C, Korbonits M, McLachlan R, New M, Purnell J, Rebar R, Singer F, Vinik A, editors. Endotext [Internet]. South Dartmouth (MA): MDText.com, Inc..
Dong H, You SH, Williams A, Wade MG, Yauk CL, Thomas Zoeller R (2015) Transient Maternal Hypothyroxinemia Potentiates the Transcriptional Response to Exogenous Thyroid Hormone in the Fetal Cerebral Cortex Before the Onset of Fetal Thyroid Function: A Messenger and MicroRNA Profiling Study. Cereb Cortex 25:1735-1745.
Dowling AL, Zoeller RT. 2000. Thyroid hormone of maternal origin regulates the expression of RC3/neurogranin mRNA in the fetal rat brain. Brain Res: Molec Brain Res. 82:126-132.
Gilbert ME, Sui L, Walker MJ, Anderson W, Thomas S, Smoller SN, Schon JP, Phani S, Goodman JH (2007) Thyroid hormone insufficiency during brain development reduces parvalbumin immunoreactivity and inhibitory function in the hippocampus. Endocrinology 148:92-102.
Gil-Ibanez P, Garcia-Garcia F, Dopazo J, Bernal J, Morte B. 2015. Global Transcriptome Analysis of Primary Cerebrocortical Cells: Identification of Genes Regulated by Triiodothyronine in Specific Cell Types. Cerebral cortex. Nov 2.
Kempermann G. New neurons for 'survival of the fittest'. Nat Rev Neurosci. 2012 Oct;13(10):727-36.
Mody M, Cao Y, Cui Z, Tay KY, Shyong A, Shimizu E, Pham K, Schultz P, Welsh D, Tsien JZ. Genome-wide gene expression profiles of the developing mouse hippocampus. Proc Natl Acad Sci U S A. 2001 Jul 17;98(15):8862-7.
Morte B, Ceballos A, Diez D, Grijota-Martinez C, Dumitrescu AM, Di Cosmo C, Galton VA, Refetoff S, Bernal J. Thyroid hormone-regulated mouse cerebral cortex genes are differentially dependent on the source of the hormone: a study in monocarboxylate transporter-8- and deiodinase-2-deficient mice. Endocrinology. 2010. 151:2381-2387.
Royland JE, Parker JS, Gilbert ME. A genomic analysis of subclinical hypothyroidism in hippocampus and neocortex of the developing rat brain. J Neuroendocrinol. 2008 Dec;20(12):1319-38.
Zhang Y, Mei P, Lou R, Zhang MQ, Wu G, Qiang B, Zhang Z, Shen Y. Gene expression profiling in developing human hippocampus. J Neurosci Res. 2002 Oct 15;70(2):200-8.